LCMT2 (Homo sapiens): relations recorded in Comparative Toxicogenomics Database
This database curates links between chemicals and genes. Its gene-to-gene pairs are inferred by rule, often only because both genes are linked to the same chemical, so the cited papers may not show a direct effect.

LCMT2 is affected by 2,3,7,8-tetrachlorodibenzodioxine [PMID 22574217]; 5-aza-2'-deoxycytidine [PMID 23300844]; CGP 52608 [PMID 28238834]; Delta(9)-tetrahydrocannabinol [PMID 29691375]; Enterolactone [PMID 19167446]; N(alpha)-methyl-L-tryptophan [PMID 31054353]; Resveratrol [PMID 23557933]; Vitamin E [PMID 9359698]; atrazine [PMID 22378314]; avobenzone [PMID 31016361]; cisplatin [PMID 23300844]; copper(II) sulfate [PMID 19549813]; coumestrol [PMID 19167446]; cyclosporin A [PMID 25562108]; diazinon [PMID 22964155]; dioxygen [PMID 24236059]; disodium selenite [PMID 18175754]; doxorubicin [PMID 29803840]; formaldehyde [PMID 20655997]; hydrogen peroxide [PMID 20044591]; iron dichloride [PMID 35984750]; niclosamide [PMID 36318118]; ozone [PMID 35430440]; perfluorooctanoic acid [PMID 23978341]; pyrrolidine dithiocarbamate [PMID 9359698].
LCMT2 is affected by silicon dioxide [PMID 25351596]; sodium arsenite [PMID 28595984, 29361514, 34032870]; temozolomide [PMID 31758290]; thapsigargin [PMID 22378314]; tunicamycin [PMID 22378314]; urethane [PMID 28818685]; valproic acid [PMID 17963808, 23179753, 25979313, 29154799].
LCMT2 is in a complex with CEBPB; RORA.